Ortholog: CFA/I fimbrial subunit B
KEGG ortholog K22851
Symbol: cfaB

Modules
- ETEC pathogenicity signature, colonization factors (M00853)
